Profiling of Luteal Transcriptome during Prostaglandin F2-Alpha Treatment in Buffalo Cows: Analysis of Signaling Pathways Associated with Luteolysis
Profiling of Luteal Transcriptome during Prostaglandin F2-Alpha Treatment in Buffalo Cows: Analysis of Signaling Pathways Associated with Luteolysis. Kunal B. Shah, et al. PLoS One. 2014;9(8):e104127. PMC4125180, F8

The model shows interaction amongst various intracellular signaling pathways activated by LH, PGF2α and E2. The luteolysis process induced by PGF2α treatment appears to be a result of distinct molecules that involve hormone biosynthesis pathways (StAR, CYP19A1) which is downstream of PTGFR signaling leading to decrease in serum and luteal P4 and E2 levels. The model also shows involvement of Bcl-2 family members, Bax (pro-apoptotic) and Bcl-2 (anti-apoptotic) that cause changes in mitochondrial permeability to apoptogenic molecules. The model also shows inhibition of cell survival pathway as shown by LH/CGR and ER (both genomic and non-genomic signaling) down regulation and in turn inhibition of downstream molecules (CREB, FKHR). Few of the selected genes out of differentially expressed genes at different time points post PGF2α treatment compared with 0 h PGF2α treatment (StAR, CYP19A1, Bax, Bcl-2, CREB, FKHR) has been provided in the Figure. The information on gene names, general function, fold change in mRNA expression and implicated pathways are represented. The stimulation and inhibition of specific molecules downstream of different signaling pathways are represented by green (+) and red (−) signs, respectively.

Possible Homo sapiens genes, matched automatically to the figure's text: PGF, SRC, STAR, BCL2, BAX, CYP19A1
